L-tryptophan biosynthesis in Rippkaea orientalis (strain PCC 8801 / RF-1) (Cyanothece sp. (strain PCC 8801))

Class: Amino-acid biosynthesis

Sub-pathway: L-tryptophan from chorismate
Step 2 of 5: Anthranilate phosphoribosyltransferase, gene trpD (PCC8801_3063), UniProt B7JX56, EC 2.4.2.18
  N-(5-phospho-beta-D-ribosyl)anthranilate + diphosphate = 5-phospho-alpha-D-ribose 1-diphosphate + anthranilate [RHEA:11768]
  Cofactors: Mg(2+)
  Function: Catalyzes the transfer of the phosphoribosyl group of 5-phosphorylribose-1-pyrophosphate (PRPP) to anthranilate to yield N-(5'-phosphoribosyl)-anthranilate (PRA).
  Evidence for the pathway: by sequence model
Step 3 of 5: N-(5'-phosphoribosyl)anthranilate isomerase, gene trpF (PCC8801_0457), UniProt B7JUH3, EC 5.3.1.24
  N-(5-phospho-beta-D-ribosyl)anthranilate = 1-(2-carboxyphenylamino)-1-deoxy-D-ribulose 5-phosphate [RHEA:21540]
  Evidence for the pathway: by sequence model
Step 4 of 5: Indole-3-glycerol phosphate synthase, gene trpC (PCC8801_3489), UniProt B7K0H0, EC 4.1.1.48
  1-(2-carboxyphenylamino)-1-deoxy-D-ribulose 5-phosphate + H(+) = (1S,2R)-1-C-(indol-3-yl)glycerol 3-phosphate + CO2 + H2O [RHEA:23476]
  Evidence for the pathway: by sequence model
Step 5 of 5: Tryptophan synthase alpha chain, gene trpA (PCC8801_1490), UniProt B7JUK2, EC 4.2.1.20
  (1S,2R)-1-C-(indol-3-yl)glycerol 3-phosphate + L-serine = D-glyceraldehyde 3-phosphate + L-tryptophan + H2O [RHEA:10532]
  Function: The alpha subunit is responsible for the aldol cleavage of indoleglycerol phosphate to indole and glyceraldehyde 3-phosphate.
  Evidence for the pathway: by sequence model
